MiRNA biomarkers for melanoma prognosis: stratification of metastasis, recurrence, and survival risk
Multiple roles of MicroRNAs in melanoma: biomarkers for diagnosis, prognosis, and treatment prediction. Zicheng Huang, et al. Front Immunol. 2026 Apr 29;17(NA). PMC13168143, F3

MiRNA biomarkers for melanoma prognosis: stratification of metastasis, recurrence, and survival risk. This figure summarizes representative miRNA–target gene interactions associated with melanoma prognosis. It is organized around three prognostic dimensions: metastasis, recurrence, and survival. The major signaling modules include the MAPK/ERK pathway, which is mainly associated with invasion and metastasis, and the PI3K/AKT pathway, which is mainly associated with survival and recurrence-related phenotypes. Red upward arrows and blue downward arrows indicate miRNA upregulation and downregulation, respectively, in patients with poor prognosis relative to those with favorable prognosis. Dashed arrows indicate associations with specific clinical outcomes. miRNA, microRNA; MAPK, mitogen-activated protein kinase; ERK, extracellular signal-regulated kinase; PI3K, phosphatidylinositol 3-kinase; AKT, protein kinase B; RTK, receptor tyrosine kinase; PTEN, phosphatase and tensin homolog; mTOR, mechanistic target of rapamycin; EMT, epithelial–mesenchymal transition

Text mining of the figure suggests these Homo sapiens genes: NUMB, NUDT21, LMNB1, GNA15, PTEN, EPHA4, PTPN7, MTOR, ZEB1, RHOC, HOXD10, CCND1, ATG12, EZH2, CTNNB1, MIR211, PDK4
